SynGO synapse annotation of Kcnc3
Organism: Mus musculus
Type: Gene Ontology causal activity model
Rationale: Figure 1: Whole-cell voltage-clamped recordings with a 20-ms depolarization from -80 mV to +10 mV (Depol20ms) was applied to induce slow endocytosis (time constant [τ] > ~10 s). The Depol20ms protocol induced a calcium current (ICa) and a membrane capacitance jump (ΔCm) followed by a mono-exponential decay and an initial decay rate. Compared with WT calyces, the Ratedecay, but not ΔCm or ICa charge (QICa), was reduced significantly in Kv3.3-/- calyces, and the Cm decay was much prolonged. Similar results were observed in homozygous Kv3.3G592R KI mice (called Kv3.3G592R mice). This Kv3.3G592R mutant was generated such that the phenotype shows normal Kv3.3 currents but fail to trigger actin nucleation. Figure 2: The Depol20ms protocol at 10Hz frequency induced rapid endocytosis. Compared with the WT, the Ratedecay, but not QICa, in Kv3.3-/- or Kv3.3G592R calyces decreased significantly; the Cm decay was much prolonged in Kv3.3-/- or Kv3.3G592R calyces. These results suggest that the Kv3.3 channel is involved in rapid endocytosis. Overall, KV3.3 KO causes a significant delay in both slow and rapid endocytosis in the calyx of held synapses.. Experimental description: Kv3.3-/- mice (Zagha et al., 2008; Zhang et al., 2016), were obtained by homozygous breeding using standard mouse husbandry procedures. To generate the G592R Kv3.3 point mutant mouse strain, we used the CRISPR/Cas9 system as previously described (Henao-Mejia et al., 2016). In brief, a gRNA close to the genomic location of the desired mutation was designed to maximize cutting efficiency and minimize off-target effects using the CRISPOR algorithm. Cas9 mRNA, a single guide RNA (gRNA), and a repair template including the point mutation were in vitro transcribed. Superovulated female C57BL/6J mice were mated to stud C57BL/6J males, and fertilized embryos collected from the oviducts. The Cas9 mRNA, gRNA, and repair template were injected into the cytoplasm of ~175 fertilized eggs and then transferred into uterus of pseudopregnant female mice (gRNA sequence: CACCCCCACCACGGCAGCGGGTTTTAGAGCTAGAAATAGCAAGTTAAAATAAGGCTAGTCCGTTATCAACTTGAAAAAGTGGCACCGAGTCGGTGCTTTTTT; Repair template: GCAGCCTGGCTCACCCAACTACTGCAAGCCTGACCCCCCGCCTCCACCCCCACCACACCCCCACCACGGCAGCCGTGGCATAAGCCCACCGCCGCCCATCACCCCTCCTTCCATGGGGGTGAATGT). F0 founder mice were screened for the insertion of the point mutation and the absence of additional mutations in the nearby regions to the target sequence for the selected gRNA to ensure adequate DNA repair of the specific genomic locus. Out of nine F0 founders, two containing the desired point mutation and perfect repair of the locus were identified using standard PCR and sequencing methodologies. One of these positive F0 founders bearing a heterozygous mutation was bred to C57BL/6J WT mice for three generations to obtain heterozygous mice and breed out potential off-target mutations. Heterozygous mice were then bred to each other to obtain littermate mutant and WT mice for experimentation.
Gene products: Kcnc3

Annotated activities:
1. activity of Kcnc3 [RNAi, knockout, patch-clamp recording: PMID 33508244]
   part of: regulation of synaptic vesicle endocytosis (occurs in calyx of Held) [PMID 33508244]